Pathway figure: Metabolic reprogramming and an altered intercellular communication are hallmarks of cancer cells
Paper: Collateral Damage Intended—Cancer-Associated Fibroblasts and Vasculature Are Potential Targets in Cancer Therapy. Ana Cavaco, et al. Int J Mol Sci. 2017 Nov;18(11):2355. PMC5713324, Figure 1
Candidate Homo sapiens genes, from OCR of the figure and alias matching: NFKB1, CXCL14, PPBP, NFKB2, MYC, HIF1A, CXCL12, CXCL11, PF4, REL, WDTC1, CDH17, CXCL5, CXCL9, CXCL2, CXCL6, CXCL13, RELB, CXCL10, CXCL3, CXCL1, RELA, CXCL8

Caption: Metabolic reprogramming and an altered intercellular communication are hallmarks of cancer cells. Enhanced demands of glucose (Glc) and glutamine (Gln) as well as low supply of oxygen are characteristic features of cancer cell metabolism. They activate distinct transcription factors, such as hypoxia-inducible factor 1α (HIF-1α), cellular Myelocytomatose (c-Myc) and nuclear factor κ-light-chain-enhancer of activated B cells (NFκB), and upregulate expression of glycolytic and glutaminolytic key enzymes. Aerobic glycolysis leads to a high lactate concentration and a low pH of the tumor microenvironment (TME). Glycolytic metabolites stimulate the pentose phosphate pathway to produce ribose-5-phosphate (R5P) and the production of the amino acids serine (Ser) and glycine (Gly), thereby filling the tetrahydrofolate pool of C1-groups ([C1]-folate). The tricarboxylic acid (TCA) cycle is fueled by glutamine (Gln) via glutamate (Glu) and α-ketoglutarate (αKG). Glutamate is also converted to glutathione (GSH), an intracellular redox buffer. Metabolites, phosphoenolpyruvate and oxaloacetate are abbreviated to PEP and OA, respectively. Membrane-bound cell adhesion molecules (e.g., integrins) and cell–cell contact molecules (e.g., cadherin), as well as secreted and soluble growth factors and chemokines are other key communicator molecules between cancer cells and their neighboring stromal cells. Cell adhesion molecules bind to the extracellular matrix (ECM) and sense its rigidity and mechanical forces.
